NosE, Dehydratase (MITE MITE0000257; uniprot UPI0001AABFA6, genpept ACR48334.1)

Organism: Streptomyces actuosus
Cluster: nosiheptide (MIBiG BGC0000610)
Cofactors: Adenosine triphosphate, Mg
Auxiliary enzymes: NosD (Dehydratase)
NosE dehydrates Ser/Thr residues together with NosD analogous to the lanthipeptide dehydratase LanB. MIA-addition by NosIJK increases catalytic efficiency but is not essential.

Reaction 1: dehydration. Dehydratation of Ser/Thr residues to Dha/Dhb in the biosynthetic pathway of nosiheptide, after NosIJK-catalyzed addition of MIA. Current knowledge indicates that the full leader peptide is required for substrate recognition.
  CCC(C)C(NC(=O)C(CC(=O)O)NC(=O)C(CC(C)C)NC(=O)C(CC(=O)O)NC(=O)C(CO)NC(=O)C(CC(C)C)NC(=O)C(Cc1c[nH]cn1)NC(=O)C(C)NC(=O)C(C)NC(=O)C(CC(=O)O)NC(=O)C(N)CCSC)C(=O)NC(CC(=O)O)C(=O)NC(C)C(=O)NC(CC(C)C)C(=O)NC(CCC(=O)O)C(=O)NC(C(=O)NC(CO)C(=O)NC(CCC(=O)O)C(=O)NC(Cc1ccccc1)C(=O)NC(CC(C)C)C(=O)NC(CC(=O)O)C(=O)NC(CCC(=O)O)C(=O)NC(CO)C(=O)NC(CCCNC(=N)N)C(=O)NC(CC(C)C)C(=O)NC(CCC(=O)O)C(=O)NC(CC(=O)O)C(=O)NC(CO)C(=O)NC(CCC(=O)O)C(=O)NC(C(=O)NC(C(=O)NC(C)C(=O)NC(CCCCN)C(=O)NC(C(=O)NC(CCSC)C(=O)NC(CO)C(=O)NC(C)C(=O)NC(CO)c1nc(C(=O)NC(C(=O)NC(c2nc(C(=O)NC(CCC(=O)O)c3nc(C(=O)NC(CSC(=O)c4[nH]c5ccccc5c4C)c4nc(C(=O)NC(CO)c5nc(C(=O)NC(CO)C(=O)NC(CO)C(=O)O)cs5)cs4)cs3)cs2)C(C)O)C(C)O)cs1)C(C)C)C(C)C)C(C)C)C(C)CC => C=C(NC(=O)C(=C)NC(=O)c1csc(C(=C)NC(=O)c2csc(C(CSC(=O)c3[nH]c4ccccc4c3C)NC(=O)c3csc(C(CCC(=O)O)NC(=O)c4csc(C(=CC)NC(=O)C(NC(=O)c5csc(C(=C)NC(=O)C(C)NC(=O)C(CO)NC(=O)C(CCSC)NC(=O)C(NC(=O)C(CCCCN)NC(=O)C(C)NC(=O)C(NC(=O)C(NC(=O)C(CCC(=O)O)NC(=O)C(CO)NC(=O)C(CC(=O)O)NC(=O)C(CCC(=O)O)NC(=O)C(CC(C)C)NC(=O)C(CCCNC(=N)N)NC(=O)C(CO)NC(=O)C(CCC(=O)O)NC(=O)C(CC(=O)O)NC(=O)C(CC(C)C)NC(=O)C(Cc6ccccc6)NC(=O)C(CCC(=O)O)NC(=O)C(CO)NC(=O)C(NC(=O)C(CCC(=O)O)NC(=O)C(CC(C)C)NC(=O)C(C)NC(=O)C(CC(=O)O)NC(=O)C(NC(=O)C(CC(=O)O)NC(=O)C(CC(C)C)NC(=O)C(CC(=O)O)NC(=O)C(CO)NC(=O)C(CC(C)C)NC(=O)C(Cc6c[nH]cn6)NC(=O)C(C)NC(=O)C(C)NC(=O)C(CC(=O)O)NC(=O)C(N)CCSC)C(C)CC)C(C)CC)C(C)C)C(C)C)C(C)C)n5)C(C)O)n4)n3)n2)n1)C(=O)O (Dehydratation of Ser/Thr residues on nascent NosM precursor peptide.) [intermediate]
  reaction SMARTS: [#6:1]-[#6:2]-[#6:3](-[#6:4])-[#6:5](-[#7:6]-[#6:7](=[#8:8])-[#6:9](-[#6:10]-[#6:11](=[#8:12])-[#8:13])-[#7:14]-[#6:15](=[#8:16])-[#6:17](-[#6:18]-[#6:19](-[#6:21])-[#6:20])-[#7:22]-[#6:23](=[#8:24])-[#6:25](-[#6:26]-[#6:27](=[#8:28])-[#8:29])-[#7:30]-[#6:31](=[#8:32])-[#6:33](-[#6:34]-[#8:35])-[#7:36]-[#6:37](=[#8:38])-[#6:39](-[#6:40]-[#6:41](-[#6:43])-[#6:42])-[#7:44]-[#6:45](=[#8:46])-[#6:47](-[#6:48]-[#6:49]1:[#6:50]:[#7:51]:[#6:52]:[#7:53]:1)-[#7:54]-[#6:55](=[#8:56])-[#6:57](-[#6:58])-[#7:59]-[#6:60](=[#8:61])-[#6:62](-[#6:63])-[#7:64]-[#6:65](=[#8:66])-[#6:67](-[#6:68]-[#6:69](=[#8:70])-[#8:71])-[#7:72]-[#6:73](=[#8:74])-[#6:75](-[#7:76])-[#6:77]-[#6:78]-[#16:79]-[#6:80])-[#6:81](=[#8:82])-[#7:83]-[#6:84](-[#6:85]-[#6:86](=[#8:87])-[#8:88])-[#6:89](=[#8:90])-[#7:91]-[#6:92](-[#6:93])-[#6:94](=[#8:95])-[#7:96]-[#6:97](-[#6:98]-[#6:99](-[#6:101])-[#6:100])-[#6:102](=[#8:103])-[#7:104]-[#6:105](-[#6:106]-[#6:107]-[#6:108](=[#8:109])-[#8:110])-[#6:111](=[#8:112])-[#7:113]-[#6:114](-[#6:115](=[#8:116])-[#7:117]-[#6:118](-[#6:119]-[#8:120])-[#6:121](=[#8:122])-[#7:123]-[#6:124](-[#6:125]-[#6:126]-[#6:127](=[#8:128])-[#8:129])-[#6:130](=[#8:131])-[#7:132]-[#6:133](-[#6:134]-[#6:135]1:[#6:136]:[#6:137]:[#6:138]:[#6:139]:[#6:140]:1)-[#6:141](=[#8:142])-[#7:143]-[#6:144](-[#6:145]-[#6:146](-[#6:148])-[#6:147])-[#6:149](=[#8:150])-[#7:151]-[#6:152](-[#6:153]-[#6:154](=[#8:155])-[#8:156])-[#6:157](=[#8:158])-[#7:159]-[#6:160](-[#6:161]-[#6:162]-[#6:163](=[#8:164])-[#8:165])-[#6:166](=[#8:167])-[#7:168]-[#6:169](-[#6:170]-[#8:171])-[#6:172](=[#8:173])-[#7:174]-[#6:175](-[#6:176]-[#6:177]-[#6:178]-[#7:179]-[#6:180](=[#7:181])-[#7:182])-[#6:183](=[#8:184])-[#7:185]-[#6:186](-[#6:187]-[#6:188](-[#6:189])-[#6:190])-[#6:191](=[#8:192])-[#7:193]-[#6:194](-[#6:195]-[#6:196]-[#6:197](=[#8:198])-[#8:199])-[#6:200](=[#8:201])-[#7:202]-[#6:203](-[#6:204]-[#6:205](=[#8:206])-[#8:207])-[#6:208](=[#8:209])-[#7:210]-[#6:211](-[#6:212]-[#8:213])-[#6:214](=[#8:215])-[#7:216]-[#6:217](-[#6:218]-[#6:219]-[#6:220](=[#8:221])-[#8:222])-[#6:223](=[#8:224])-[#7:225]-[#6:226](-[#6:227](=[#8:228])-[#7:229]-[#6:230](-[#6:231](=[#8:232])-[#7:233]-[#6:234](-[#6:235])-[#6:236](=[#8:237])-[#7:238]-[#6:239](-[#6:240]-[#6:241]-[#6:242]-[#6:243]-[#7:244])-[#6:245](=[#8:246])-[#7:247]-[#6:248](-[#6:249](=[#8:250])-[#7:251]-[#6:252](-[#6:253]-[#6:254]-[#16:255]-[#6:256])-[#6:257](=[#8:258])-[#7:259]-[#6:260](-[#6:261]-[#8:262])-[#6:263](=[#8:264])-[#7:265]-[#6:266](-[#6:267])-[#6:268](=[#8:269])-[#7:270]-[#6:271](-[#6:272]-[#8:273])-[#6:274]1:[#16:279]:[#6:278]:[#6:277](-[#6:280](=[#8:281])-[#7:282]-[#6:283](-[#6:284](=[#8:285])-[#7:286]-[#6:287](-[#6:288]2:[#16:293]:[#6:292]:[#6:291](-[#6:294](=[#8:295])-[#7:296]-[#6:297](-[#6:298]-[#6:299]-[#6:300](=[#8:301])-[#8:302])-[#6:303]3:[#16:308]:[#6:307]:[#6:306](-[#6:309](=[#8:310])-[#7:311]-[#6:312](-[#6:313]-[#16:314]-[#6:500](=[#8:511])-[#6:501]4:[#6:509](-[#6:510]):[#6:508]5:[#6:503](:[#6:504]:[#6:505]:[#6:506]:[#6:507]:5):[n&H1]:4)-[#6:315]4:[#16:320]:[#6:319]:[#6:318](-[#6:321](=[#8:322])-[#7:323]-[#6:324](-[#6:325]-[#8:326])-[#6:327]5:[#16:332]:[#6:331]:[#6:330](-[#6:333](=[#8:334])-[#7:335]-[#6:336](-[#6:337]-[#8:338])-[#6:339](=[#8:340])-[#7:341]-[#6:342](-[#6:343]-[#8:344])-[#6:345](=[#8:346])-[#8:347]):[#7:329]:5):[#7:317]:4):[#7:305]:3):[#7:290]:2)-[#6:348](-[#6:349])-[#8:350])-[#6:351](-[#6:352])-[#8:353]):[#7:276]:1)-[#6:354](-[#6:355])-[#6:356])-[#6:357](-[#6:358])-[#6:359])-[#6:360](-[#6:361])-[#6:362])-[#6:363](-[#6:364])-[#6:365]-[#6:366]>>[#6:1]-[#6:2]-[#6:3](-[#6:4])-[#6:5](-[#7:6]-[#6:7](=[#8:8])-[#6:9](-[#6:10]-[#6:11](=[#8:12])-[#8:13])-[#7:14]-[#6:15](=[#8:16])-[#6:17](-[#6:18]-[#6:19](-[#6:21])-[#6:20])-[#7:22]-[#6:23](=[#8:24])-[#6:25](-[#6:26]-[#6:27](=[#8:28])-[#8:29])-[#7:30]-[#6:31](=[#8:32])-[#6:33](-[#6:34]-[#8:35])-[#7:36]-[#6:37](=[#8:38])-[#6:39](-[#6:40]-[#6:41](-[#6:43])-[#6:42])-[#7:44]-[#6:45](=[#8:46])-[#6:47](-[#6:48]-[#6:49]1:[#6:50]:[#7:51]:[#6:52]:[#7:53]:1)-[#7:54]-[#6:55](=[#8:56])-[#6:57](-[#6:58])-[#7:59]-[#6:60](=[#8:61])-[#6:62](-[#6:63])-[#7:64]-[#6:65](=[#8:66])-[#6:67](-[#6:68]-[#6:69](=[#8:70])-[#8:71])-[#7:72]-[#6:73](=[#8:74])-[#6:75](-[#7:76])-[#6:77]-[#6:78]-[#16:79]-[#6:80])-[#6:81](=[#8:82])-[#7:83]-[#6:84](-[#6:85]-[#6:86](=[#8:87])-[#8:88])-[#6:89](=[#8:90])-[#7:91]-[#6:92](-[#6:93])-[#6:94](=[#8:95])-[#7:96]-[#6:97](-[#6:98]-[#6:99](-[#6:101])-[#6:100])-[#6:102](=[#8:103])-[#7:104]-[#6:105](-[#6:106]-[#6:107]-[#6:108](=[#8:109])-[#8:110])-[#6:111](=[#8:112])-[#7:113]-[#6:114](-[#6:115](=[#8:116])-[#7:117]-[#6:118](-[#6:119]-[#8:120])-[#6:121](=[#8:122])-[#7:123]-[#6:124](-[#6:125]-[#6:126]-[#6:127](=[#8:128])-[#8:129])-[#6:130](=[#8:131])-[#7:132]-[#6:133](-[#6:134]-[#6:135]1:[#6:136]:[#6:137]:[#6:138]:[#6:139]:[#6:140]:1)-[#6:141](=[#8:142])-[#7:143]-[#6:144](-[#6:145]-[#6:146](-[#6:148])-[#6:147])-[#6:149](=[#8:150])-[#7:151]-[#6:152](-[#6:153]-[#6:154](=[#8:155])-[#8:156])-[#6:157](=[#8:158])-[#7:159]-[#6:160](-[#6:161]-[#6:162]-[#6:163](=[#8:164])-[#8:165])-[#6:166](=[#8:167])-[#7:168]-[#6:169](-[#6:170]-[#8:171])-[#6:172](=[#8:173])-[#7:174]-[#6:175](-[#6:176]-[#6:177]-[#6:178]-[#7:179]-[#6:180](=[#7:181])-[#7:182])-[#6:183](=[#8:184])-[#7:185]-[#6:186](-[#6:187]-[#6:188](-[#6:189])-[#6:190])-[#6:191](=[#8:192])-[#7:193]-[#6:194](-[#6:195]-[#6:196]-[#6:197](=[#8:198])-[#8:199])-[#6:200](=[#8:201])-[#7:202]-[#6:203](-[#6:204]-[#6:205](=[#8:206])-[#8:207])-[#6:208](=[#8:209])-[#7:210]-[#6:211](-[#6:212]-[#8:213])-[#6:214](=[#8:215])-[#7:216]-[#6:217](-[#6:218]-[#6:219]-[#6:220](=[#8:221])-[#8:222])-[#6:223](=[#8:224])-[#7:225]-[#6:226](-[#6:227](=[#8:228])-[#7:229]-[#6:230](-[#6:231](=[#8:232])-[#7:233]-[#6:234](-[#6:235])-[#6:236](=[#8:237])-[#7:238]-[#6:239](-[#6:240]-[#6:241]-[#6:242]-[#6:243]-[#7:244])-[#6:245](=[#8:246])-[#7:247]-[#6:248](-[#6:249](=[#8:250])-[#7:251]-[#6:252](-[#6:253]-[#6:254]-[#16:255]-[#6:256])-[#6:257](=[#8:258])-[#7:259]-[#6:260](-[#6:261]-[#8:262])-[#6:263](=[#8:264])-[#7:265]-[#6:266](-[#6:267])-[#6:268](=[#8:269])-[#7:270]-[#6:271](=[#6:272])-[#6:274]1:[#16:279]:[#6:278]:[#6:277](-[#6:280](=[#8:281])-[#7:282]-[#6:283](-[#6:284](=[#8:285])-[#7:286]-[#6:287](-[#6:288]2:[#16:293]:[#6:292]:[#6:291](-[#6:294](=[#8:295])-[#7:296]-[#6:297](-[#6:298]-[#6:299]-[#6:300](=[#8:301])-[#8:302])-[#6:303]3:[#16:308]:[#6:307]:[#6:306](-[#6:309](=[#8:310])-[#7:311]-[#6:312](-[#6:313]-[#16:314]-[#6:500](=[#8:511])-[#6:501]4:[#6:509](-[#6:510]):[#6:508]5:[#6:503](:[#6:504]:[#6:505]:[#6:506]:[#6:507]:5):[n&H1]:4)-[#6:315]4:[#16:320]:[#6:319]:[#6:318](-[#6:321](=[#8:322])-[#7:323]-[#6:324](=[#6:325])-[#6:327]5:[#16:332]:[#6:331]:[#6:330](-[#6:333](=[#8:334])-[#7:335]-[#6:336](=[#6:337])-[#6:339](=[#8:340])-[#7:341]-[#6:342](=[#6:343])-[#6:345](=[#8:346])-[#8:347]):[#7:329]:5):[#7:317]:4):[#7:305]:3):[#7:290]:2)=[#6:348]-[#6:349])-[#6:351](-[#6:352])-[#8:353]):[#7:276]:1)-[#6:354](-[#6:355])-[#6:356])-[#6:357](-[#6:358])-[#6:359])-[#6:360](-[#6:361])-[#6:362])-[#6:363](-[#6:364])-[#6:365]-[#6:366]
  evidence: Heterologous expression, In vitro assay, Knock-out studies; doi:10.1021/jacs.5c03922
Reaction 2: dehydration. Dehydratation of Ser/Thr residues to Dha/Dhb in the biosynthetic pathway of nosiheptide, without attached MIA heterocycle (in vitro reaction). Current knowledge indicates that the full leader peptide is required for substrate recognition.
  CCC(C)C(NC(=O)C(CC(=O)O)NC(=O)C(CC(C)C)NC(=O)C(CC(=O)O)NC(=O)C(CO)NC(=O)C(CC(C)C)NC(=O)C(Cc1c[nH]cn1)NC(=O)C(C)NC(=O)C(C)NC(=O)C(CC(=O)O)NC(=O)C(N)CCSC)C(=O)NC(CC(=O)O)C(=O)NC(C)C(=O)NC(CC(C)C)C(=O)NC(CCC(=O)O)C(=O)NC(C(=O)NC(CO)C(=O)NC(CCC(=O)O)C(=O)NC(Cc1ccccc1)C(=O)NC(CC(C)C)C(=O)NC(CC(=O)O)C(=O)NC(CCC(=O)O)C(=O)NC(CO)C(=O)NC(CCCNC(=N)N)C(=O)NC(CC(C)C)C(=O)NC(CCC(=O)O)C(=O)NC(CC(=O)O)C(=O)NC(CO)C(=O)NC(CCC(=O)O)C(=O)NC(C(=O)NC(C(=O)NC(C)C(=O)NC(CCCCN)C(=O)NC(C(=O)NC(CCSC)C(=O)NC(CO)C(=O)NC(C)C(=O)NC(CO)c1nc(C(=O)NC(C(=O)NC(c2nc(C(=O)NC(CCC(=O)O)c3nc(C(=O)NC(CS)c4nc(C(=O)NC(CO)c5nc(C(=O)NC(CO)C(=O)NC(CO)C(=O)O)cs5)cs4)cs3)cs2)C(C)O)C(C)O)cs1)C(C)C)C(C)C)C(C)C)C(C)CC => C=C(NC(=O)C(=C)NC(=O)c1csc(C(=C)NC(=O)c2csc(C(CS)NC(=O)c3csc(C(CCC(=O)O)NC(=O)c4csc(C(=CC)NC(=O)C(NC(=O)c5csc(C(=C)NC(=O)C(C)NC(=O)C(CO)NC(=O)C(CCSC)NC(=O)C(NC(=O)C(CCCCN)NC(=O)C(C)NC(=O)C(NC(=O)C(NC(=O)C(CCC(=O)O)NC(=O)C(CO)NC(=O)C(CC(=O)O)NC(=O)C(CCC(=O)O)NC(=O)C(CC(C)C)NC(=O)C(CCCNC(=N)N)NC(=O)C(CO)NC(=O)C(CCC(=O)O)NC(=O)C(CC(=O)O)NC(=O)C(CC(C)C)NC(=O)C(Cc6ccccc6)NC(=O)C(CCC(=O)O)NC(=O)C(CO)NC(=O)C(NC(=O)C(CCC(=O)O)NC(=O)C(CC(C)C)NC(=O)C(C)NC(=O)C(CC(=O)O)NC(=O)C(NC(=O)C(CC(=O)O)NC(=O)C(CC(C)C)NC(=O)C(CC(=O)O)NC(=O)C(CO)NC(=O)C(CC(C)C)NC(=O)C(Cc6c[nH]cn6)NC(=O)C(C)NC(=O)C(C)NC(=O)C(CC(=O)O)NC(=O)C(N)CCSC)C(C)CC)C(C)CC)C(C)C)C(C)C)C(C)C)n5)C(C)O)n4)n3)n2)n1)C(=O)O (Dehydratation of Ser/Thr residues on nascent NosM precursor peptide.) [intermediate]
  reaction SMARTS: [#6:1]-[#6:2]-[#6:3](-[#6:5](-[#6:81](-[#7:83]-[#6:84](-[#6:89](-[#7:91]-[#6:92](-[#6:94](-[#7:96]-[#6:97](-[#6:102](-[#7:104]-[#6:105](-[#6:111](-[#7:113]-[#6:114](-[#6:358](-[#6:360]-[#6:361])-[#6:359])-[#6:115](-[#7:117]-[#6:118](-[#6:121](-[#7:123]-[#6:124](-[#6:130](-[#7:132]-[#6:133](-[#6:141](-[#7:143]-[#6:144](-[#6:149](-[#7:151]-[#6:152](-[#6:157](-[#7:159]-[#6:160](-[#6:166](-[#7:168]-[#6:169](-[#6:172](-[#7:174]-[#6:175](-[#6:183](-[#7:185]-[#6:186](-[#6:191](-[#7:193]-[#6:194](-[#6:200](-[#7:202]-[#6:203](-[#6:208](-[#7:210]-[#6:211](-[#6:214](-[#7:216]-[#6:217](-[#6:223](-[#7:225]-[#6:226](-[#6:355](-[#6:357])-[#6:356])-[#6:227](-[#7:229]-[#6:230](-[#6:352](-[#6:354])-[#6:353])-[#6:231](-[#7:233]-[#6:234](-[#6:236](-[#7:238]-[#6:239](-[#6:245](-[#7:247]-[#6:248](-[#6:349](-[#6:351])-[#6:350])-[#6:249](-[#7:251]-[#6:252](-[#6:257](-[#7:259]-[#6:260](-[#6:263](-[#7:265]-[#6:266](-[#6:268](-[#7:270]-[#6:271](-[#6:274]1:[#16:348]:[#6:347]:[#6:276](-[#6:277](-[#7:279]-[#6:280](-[#6:344](-[#8:346])-[#6:345])-[#6:281](-[#7:283]-[#6:284](-[#6:341](-[#8:343])-[#6:342])-[#6:285]2:[#16:340]:[#6:339]:[#6:287](-[#6:288](-[#7:290]-[#6:291](-[#6:297]3:[#16:338]:[#6:337]:[#6:299](-[#6:300](-[#7:302]-[#6:303](-[#6:306]4:[#16:336]:[#6:335]:[#6:308](-[#6:309](-[#7:311]-[#6:312](-[#6:315]5:[#16:334]:[#6:333]:[#6:317](-[#6:318](-[#7:320]-[#6:321](-[#6:324](-[#7:326]-[#6:327](-[#6:330](-[#8:332])=[#8:331])-[#6:328]-[#8:329])=[#8:325])-[#6:322]-[#8:323])=[#8:319]):[#7:316]:5)-[#6:313]-[#8:314])=[#8:310]):[#7:307]:4)-[#6:304]-[#16:305])=[#8:301]):[#7:298]:3)-[#6:292]-[#6:293]-[#6:294](-[#8:296])=[#8:295])=[#8:289]):[#7:286]:2)=[#8:282])=[#8:278]):[#7:275]:1)-[#6:272]-[#8:273])=[#8:269])-[#6:267])=[#8:264])-[#6:261]-[#8:262])=[#8:258])-[#6:253]-[#6:254]-[#16:255]-[#6:256])=[#8:250])=[#8:246])-[#6:240]-[#6:241]-[#6:242]-[#6:243]-[#7:244])=[#8:237])-[#6:235])=[#8:232])=[#8:228])=[#8:224])-[#6:218]-[#6:219]-[#6:220](-[#8:222])=[#8:221])=[#8:215])-[#6:212]-[#8:213])=[#8:209])-[#6:204]-[#6:205](-[#8:207])=[#8:206])=[#8:201])-[#6:195]-[#6:196]-[#6:197](-[#8:199])=[#8:198])=[#8:192])-[#6:187]-[#6:188](-[#6:190])-[#6:189])=[#8:184])-[#6:176]-[#6:177]-[#6:178]-[#7:179]-[#6:180](-[#7:182])=[#7:181])=[#8:173])-[#6:170]-[#8:171])=[#8:167])-[#6:161]-[#6:162]-[#6:163](-[#8:165])=[#8:164])=[#8:158])-[#6:153]-[#6:154](-[#8:156])=[#8:155])=[#8:150])-[#6:145]-[#6:146](-[#6:148])-[#6:147])=[#8:142])-[#6:134]-[#6:135]1:[#6:140]:[#6:139]:[#6:138]:[#6:137]:[#6:136]:1)=[#8:131])-[#6:125]-[#6:126]-[#6:127](-[#8:129])=[#8:128])=[#8:122])-[#6:119]-[#8:120])=[#8:116])=[#8:112])-[#6:106]-[#6:107]-[#6:108](-[#8:110])=[#8:109])=[#8:103])-[#6:98]-[#6:99](-[#6:101])-[#6:100])=[#8:95])-[#6:93])=[#8:90])-[#6:85]-[#6:86](-[#8:88])=[#8:87])=[#8:82])-[#7:6]-[#6:7](-[#6:9](-[#7:14]-[#6:15](-[#6:17](-[#7:22]-[#6:23](-[#6:25](-[#7:30]-[#6:31](-[#6:33](-[#7:36]-[#6:37](-[#6:39](-[#7:44]-[#6:45](-[#6:47](-[#7:54]-[#6:55](-[#6:57](-[#7:59]-[#6:60](-[#6:62](-[#7:64]-[#6:65](-[#6:67](-[#7:72]-[#6:73](-[#6:75](-[#6:77]-[#6:78]-[#16:79]-[#6:80])-[#7:76])=[#8:74])-[#6:68]-[#6:69](-[#8:71])=[#8:70])=[#8:66])-[#6:63])=[#8:61])-[#6:58])=[#8:56])-[#6:48]-[#6:49]1:[#7:53]:[#6:52]:[#7:51]:[#6:50]:1)=[#8:46])-[#6:40]-[#6:41](-[#6:43])-[#6:42])=[#8:38])-[#6:34]-[#8:35])=[#8:32])-[#6:26]-[#6:27](-[#8:29])=[#8:28])=[#8:24])-[#6:18]-[#6:19](-[#6:21])-[#6:20])=[#8:16])-[#6:10]-[#6:11](-[#8:13])=[#8:12])=[#8:8])-[#6:4]>>[#6:1]-[#6:2]-[#6:3](-[#6:5](-[#6:81](-[#7:83]-[#6:84](-[#6:89](-[#7:91]-[#6:92](-[#6:94](-[#7:96]-[#6:97](-[#6:102](-[#7:104]-[#6:105](-[#6:111](-[#7:113]-[#6:114](-[#6:358](-[#6:360]-[#6:361])-[#6:359])-[#6:115](-[#7:117]-[#6:118](-[#6:121](-[#7:123]-[#6:124](-[#6:130](-[#7:132]-[#6:133](-[#6:141](-[#7:143]-[#6:144](-[#6:149](-[#7:151]-[#6:152](-[#6:157](-[#7:159]-[#6:160](-[#6:166](-[#7:168]-[#6:169](-[#6:172](-[#7:174]-[#6:175](-[#6:183](-[#7:185]-[#6:186](-[#6:191](-[#7:193]-[#6:194](-[#6:200](-[#7:202]-[#6:203](-[#6:208](-[#7:210]-[#6:211](-[#6:214](-[#7:216]-[#6:217](-[#6:223](-[#7:225]-[#6:226](-[#6:355](-[#6:357])-[#6:356])-[#6:227](-[#7:229]-[#6:230](-[#6:352](-[#6:354])-[#6:353])-[#6:231](-[#7:233]-[#6:234](-[#6:236](-[#7:238]-[#6:239](-[#6:245](-[#7:247]-[#6:248](-[#6:349](-[#6:351])-[#6:350])-[#6:249](-[#7:251]-[#6:252](-[#6:257](-[#7:259]-[#6:260](-[#6:263](-[#7:265]-[#6:266](-[#6:268](-[#7:270]-[#6:271](-[#6:274]1:[#16:348]:[#6:347]:[#6:276](-[#6:277](-[#7:279]-[#6:280](-[#6:344](-[#8:346])-[#6:345])-[#6:281](-[#7:283]-[#6:284](=[#6:341]-[#6:342])-[#6:285]2:[#16:340]:[#6:339]:[#6:287](-[#6:288](-[#7:290]-[#6:291](-[#6:297]3:[#16:338]:[#6:337]:[#6:299](-[#6:300](-[#7:302]-[#6:303](-[#6:306]4:[#16:336]:[#6:335]:[#6:308](-[#6:309](-[#7:311]-[#6:312](-[#6:315]5:[#16:334]:[#6:333]:[#6:317](-[#6:318](-[#7:320]-[#6:321](-[#6:324](-[#7:326]-[#6:327](-[#6:330](-[#8:332])=[#8:331])=[#6:328])=[#8:325])=[#6:322])=[#8:319]):[#7:316]:5)=[#6:313])=[#8:310]):[#7:307]:4)-[#6:304]-[#16:305])=[#8:301]):[#7:298]:3)-[#6:292]-[#6:293]-[#6:294](-[#8:296])=[#8:295])=[#8:289]):[#7:286]:2)=[#8:282])=[#8:278]):[#7:275]:1)=[#6:272])=[#8:269])-[#6:267])=[#8:264])-[#6:261]-[#8:262])=[#8:258])-[#6:253]-[#6:254]-[#16:255]-[#6:256])=[#8:250])=[#8:246])-[#6:240]-[#6:241]-[#6:242]-[#6:243]-[#7:244])=[#8:237])-[#6:235])=[#8:232])=[#8:228])=[#8:224])-[#6:218]-[#6:219]-[#6:220](-[#8:222])=[#8:221])=[#8:215])-[#6:212]-[#8:213])=[#8:209])-[#6:204]-[#6:205](-[#8:207])=[#8:206])=[#8:201])-[#6:195]-[#6:196]-[#6:197](-[#8:199])=[#8:198])=[#8:192])-[#6:187]-[#6:188](-[#6:190])-[#6:189])=[#8:184])-[#6:176]-[#6:177]-[#6:178]-[#7:179]-[#6:180](-[#7:182])=[#7:181])=[#8:173])-[#6:170]-[#8:171])=[#8:167])-[#6:161]-[#6:162]-[#6:163](-[#8:165])=[#8:164])=[#8:158])-[#6:153]-[#6:154](-[#8:156])=[#8:155])=[#8:150])-[#6:145]-[#6:146](-[#6:147])-[#6:148])=[#8:142])-[#6:134]-[#6:135]1:[#6:140]:[#6:139]:[#6:138]:[#6:137]:[#6:136]:1)=[#8:131])-[#6:125]-[#6:126]-[#6:127](-[#8:129])=[#8:128])=[#8:122])-[#6:119]-[#8:120])=[#8:116])=[#8:112])-[#6:106]-[#6:107]-[#6:108](-[#8:110])=[#8:109])=[#8:103])-[#6:98]-[#6:99](-[#6:100])-[#6:101])=[#8:95])-[#6:93])=[#8:90])-[#6:85]-[#6:86](-[#8:88])=[#8:87])=[#8:82])-[#7:6]-[#6:7](-[#6:9](-[#7:14]-[#6:15](-[#6:17](-[#7:22]-[#6:23](-[#6:25](-[#7:30]-[#6:31](-[#6:33](-[#7:36]-[#6:37](-[#6:39](-[#7:44]-[#6:45](-[#6:47](-[#7:54]-[#6:55](-[#6:57](-[#7:59]-[#6:60](-[#6:62](-[#7:64]-[#6:65](-[#6:67](-[#7:72]-[#6:73](-[#6:75](-[#6:77]-[#6:78]-[#16:79]-[#6:80])-[#7:76])=[#8:74])-[#6:68]-[#6:69](-[#8:71])=[#8:70])=[#8:66])-[#6:63])=[#8:61])-[#6:58])=[#8:56])-[#6:48]-[#6:49]1:[#7:53]:[#6:52]:[#7:51]:[#6:50]:1)=[#8:46])-[#6:40]-[#6:41](-[#6:42])-[#6:43])=[#8:38])-[#6:34]-[#8:35])=[#8:32])-[#6:26]-[#6:27](-[#8:29])=[#8:28])=[#8:24])-[#6:18]-[#6:19](-[#6:20])-[#6:21])=[#8:16])-[#6:10]-[#6:11](-[#8:13])=[#8:12])=[#8:8])-[#6:4]
  evidence: Heterologous expression, In vitro assay, Knock-out studies; doi:10.1021/jacs.5c03922

References: doi:10.1021/jacs.5c03922, doi:10.1021/cb900133x